Ascorbate and aldarate metabolism in Corynebacterium striatum
Subsystem of iCstr1116FB23 (BioModels MODEL2304270004), a genome-scale metabolic model of Corynebacterium striatum. It holds 1 reaction.

- Myo-Inositol + O2 <=> D-Glucuronate + H2O + H+ in the default. Myo-Inositol:oxygen oxidoreductase (EC 1.13.99.1), no gene assigned.